# RELA (RELA proto-oncogene, NF-kB subunit) (part 2 of 7)

Organism: Homo sapiens
Source: CollecTRI2
Regulator class: DNA-binding transcription factor
Content: signed links from curated resources and from text mining of abstracts (ExTRI2); counts in brackets are statements of an increase or a decrease

Activated targets, continued:
- THEM4: ExTRI2 (2 up, 0 down); PMID 24771044
- RET: ExTRI2; PMID 27432185
- ATG14: ExTRI2; PMID 34439521
- PDLIM2: ExTRI2; PMID 34713769
- TDO2: ExTRI2; PMID 26363006
- B4GALNT1: ExTRI2; PMID 36402996
- PTGDS (prostaglandin D2 synthase): ExTRI2, TFactS (3 up, 0 down); PMID 22043816, 19094210
- STX2 (syntaxin 2): ExTRI2 (3 up, 0 down); PMID 29855462, 12164866
- TNFAIP6: ExTRI2 (2 up, 0 down); PMID 37201873, 24646687
- ERAP2: ExTRI2, TRRUST; PMID 20103633
- SOX4: ExTRI2; PMID 30158589
- ELF3: ExTRI2, TRRUST, TFactS, DoRothEA_A (10 up, 0 down); PMID 12746898, 29550824, 11036073, 35792833, 18475289, 23687337, 10049594
- CLDN4: ExTRI2; PMID 37643553
- PDCD1LG2: ExTRI2 (4 up, 0 down); PMID 34957697, 26162855
- PLA2G6: ExTRI2; PMID 22791165
- MMP7: ExTRI2 (10 up, 1 down); PMID 29249801, 31466523, 28333147, 31299935, 18397859, 26116564, 29731961, 26553362 and 3 more
- MECOM: ExTRI2; PMID 22581859
- MAP3K7: ExTRI2 (11 up, 3 down); PMID 25659581, 36684655, 28912140, 24565101, 26002975, 26747895, 17277159, 32214905 and 7 more
- UACA: ExTRI2 (6 up, 0 down); PMID 28813012, 20702393, 32018260, 24143232
- PKM: ExTRI2 (8 up, 0 down); PMID 29351852, 23123196, 34499120, 26172294, 25778902, 30528714, 25748049, 29499942
- TNFRSF21: ExTRI2 (4 up, 1 down); PMID 21501873, 28743875, 25730901, 11753679
- CDH13: ExTRI2; PMID 12221085
- KLF4 (KLF transcription factor 4): ExTRI2 (5 up, 1 down); PMID 26046794, 28460480, 30419187, 37821650, 30606669
- WNT1: ExTRI2 (4 up, 0 down); PMID 18461473, 29065410, 16228287
- SULT1B1 (sulfotransferase family 1B member 1): ExTRI2 (3 up, 0 down); PMID 21415525
- PLPP3: ExTRI2 (2 up, 1 down); PMID 31362988, 35383201
- FLOT2: ExTRI2; PMID 32143670
- TPPP3: ExTRI2; PMID 32133213
- RNF145 (ring finger protein 145): ExTRI2; PMID 35365168
- MIR34A: ExTRI2, NTNU Curated (8 up, 1 down); PMID 22292433, 29516639, 31130368, 29780367, 30718475, 23770291, 22496226, 27235866
- GPHB5: ExTRI2 (3 up, 0 down); PMID 19095738
- ESAM: ExTRI2 (2 up, 0 down); PMID 32637582
- TBX21: ExTRI2, TRRUST, DoRothEA_A (5 up, 1 down); PMID 17407192, 27324129
- NLRP2: ExTRI2, TRRUST (2 up, 0 down); PMID 18056399
- PON1: ExTRI2 (7 up, 0 down); PMID 23791833, 22419429
- HPSE: ExTRI2, TRRUST (29 up, 1 down); PMID 14558943, 17715045, 28478303, 28938567, 27016342, 28490587, 19956890, 25727320 and 12 more
- FSCN1: ExTRI2 (28 up, 0 down); PMID 24527098, 26362504, 21937440, 25213863, 35158803, 21300980, 3112660, 31239273 and 5 more
- TBX19: ExTRI2; PMID 10554288
- CREB3L3: ExTRI2; PMID 25873397
- CYP3A7: ExTRI2, TRRUST; PMID 19928584, 19275551, 11495920
- G6PC1: ExTRI2; PMID 12633499
- TNFRSF8: ExTRI2 (4 up, 0 down); PMID 8630409, 38188299, 14579282, 20511710
- CHIA: ExTRI2; PMID 30323677
- ROR2: ExTRI2; PMID 34542891
- BIN1: ExTRI2; PMID 10036185
- MIR148A (microRNA 148a): ExTRI2 (2 up, 0 down); PMID 25971746
- GLB1: ExTRI2; PMID 15322231
- IL23R: ExTRI2; PMID 29935220
- BIRC2: ExTRI2, TRRUST, GEREDB, DoRothEA_A (56 up, 2 down); PMID 12010810, 15756023, 18566231, 12687011, 15050749, 16453001, 17673602, 20103608 and 92 more
- LOXL2: ExTRI2 (3 up, 0 down); PMID 37737908, 31870772
- IL2RB: ExTRI2 (5 up, 0 down); PMID 7742037, 9642107, 8372429, 15470063, 30068596, 35625673
- OPTN: ExTRI2, TRRUST, DoRothEA_A (9 up, 0 down); PMID 19340308, 23811275, 18485006
- SCD: ExTRI2; PMID 16040962
- ID1: ExTRI2 (5 up, 0 down); PMID 30090333, 37085918, 15064751, 29287202, 20682794
- SDCBP: ExTRI2; PMID 25505176
- HMGCS2: ExTRI2; PMID 28528772
- S1PR1: ExTRI2 (3 up, 0 down); PMID 23273921, 24210073, 30304001, 35173110
- PINK1: ExTRI2 (7 up, 0 down); PMID 30250007, 25108683, 28580603, 25987559
- FMN2: ExTRI2, NTNU Curated (2 up, 0 down); PMID 23839046, 23375502
- DNM2: ExTRI2 (3 up, 0 down); PMID 25582828, 29744878
- ASPRV1: ExTRI2 (2 up, 0 down); PMID 29352261
- CYP24A1: ExTRI2 (5 up, 0 down); PMID 26567049, 36255661
- MYOG: ExTRI2 (2 up, 1 down); PMID 28885620, 21130124, 15893971
- CEBPB: ExTRI2 (4 up, 2 down); PMID 26794446, 12736252, 22134901, 29323736, 20979051, 33299340, 25264740
- KRT19: ExTRI2; PMID 26566868
- RBBP4: ExTRI2; PMID 17244783
- GLS: ExTRI2 (2 up, 0 down); PMID 29988727, 22634383, 37434399
- CCNB1 (cyclin B1): ExTRI2, TRRUST (13 up, 2 down); PMID 11861406, 19610058, 28341744, 17409430, 17604336, 21901145, 25573280, 15517870 and 10 more
- GATA4 (GATA binding protein 4): ExTRI2; PMID 36860162
- CLSPN: ExTRI2; PMID 20657549, 35334531
- PRDM16: ExTRI2; PMID 28885620
- CDC40: ExTRI2 (2 up, 0 down); PMID 27349221
- TRPM4: ExTRI2; PMID 29617457
- NCS1 (neuronal calcium sensor 1): ExTRI2 (3 up, 0 down); PMID 32239615
- MTOR: ExTRI2 (5 up, 1 down); PMID 16857678, 26771918, 19435890, 32771559, 33289098, 34547324, 29367109
- IL15RA (interleukin 15 receptor subunit alpha): ExTRI2 (6 up, 0 down); PMID 12023365, 11160322, 20511707, 31078730, 30068596
- PGP: ExTRI2 (34 up, 11 down); PMID 20813675, 29115482, 25478729, 27158936, 32203206, 33556581, 24530447, 29911380 and 32 more
- EPSTI1: ExTRI2; PMID 35778487
- KCNT2: ExTRI2 (5 up, 0 down); PMID 26100633
- PLCG2: ExTRI2; PMID 12466973, 32646046
- SELP: ExTRI2 (2 up, 0 down); PMID 9545354, 11590148
- DEFA1: ExTRI2; PMID 18250470
- SCGB1A1: ExTRI2; PMID 12794158
- BST2: ExTRI2 (3 up, 0 down); PMID 7159099, 31556466
- FTH1: ExTRI2 (13 up, 1 down); PMID 18931039, 16611629, 25766329, 19258503, 24066693, 15537542, 19829748, 15611622 and 3 more
- CEBPD (CCAAT enhancer binding protein delta): ExTRI2 (4 up, 0 down); PMID 17965828, 19800021, 12736252
- TNFRSF10B: ExTRI2, TRRUST, DoRothEA_A (37 up, 4 down); PMID 18599488, 18523266, 19351839, 15964798, 16123594, 21376459, 12207174, 17143496 and 21 more
- LRP5: ExTRI2; PMID 24479426
- KCNN4: ExTRI2 (3 up, 0 down); PMID 31690106, 21725609, 24885636
- TGM2: ExTRI2, NTNU Curated (18 up, 0 down); PMID 21156794, 22493284, 16273541, 23224146, 9486175, 28754668, 18594946, 18374307 and 6 more
- ALDH1A1: ExTRI2; PMID 34085926
- HLA-F: ExTRI2, TRRUST (6 up, 0 down); PMID 11137213, 25461528
- ATG3: ExTRI2; PMID 31683603
- FUT4: ExTRI2 (2 up, 0 down); PMID 26094873
- CFI: ExTRI2, TRRUST; PMID 10630630
- RPS6KA5 (ribosomal protein S6 kinase A5): ExTRI2 (3 up, 0 down); PMID 22312446, 22733812, 21420233
- CSF2 (colony stimulating factor 2): ExTRI2, TRRUST, TFactS, CytReg, DoRothEA_A (94 up, 4 down); PMID 18285351, 11418664, 9190901, 8934574, 18230685, 10608823, 14741709, 18056447 and 89 more
- APOBEC3B: ExTRI2 (13 up, 0 down); PMID 34704004, 27577680, 26420215, 33323971, 30631898, 36766673
- GPR68: ExTRI2 (3 up, 0 down); PMID 25856770, 28174749
- FADD: ExTRI2 (2 up, 0 down); PMID 28779128, 25123132
- FOXM1: ExTRI2; PMID 27492973
- XAF1: ExTRI2 (2 up, 0 down); PMID 23103562, 37215993, 20590663
- MIR100: ExTRI2; PMID 25757558
- CXCL2: ExTRI2, TRRUST, TFactS, CytReg, DoRothEA_A (42 up, 1 down); PMID 17363596, 15722553, 27076634, 18362169, 24634218, 15666090, 15132979, 28266569 and 34 more
- CLDN7: ExTRI2 (4 up, 0 down); PMID 20077120, 32093310
- HLA-A (major histocompatibility complex, class I, A): ExTRI2, TRRUST (6 up, 0 down); PMID 19428110, 10845913, 8265591
- OLFM4: ExTRI2, TRRUST, NTNU Curated (4 up, 1 down); PMID 18764868, 19908244, 20534456, 32996122, 29740203, 25400027, 33490652
- CCR3: ExTRI2, TRRUST (4 up, 1 down); PMID 16604092, 11694538
- MIR505: ExTRI2; PMID 31768526
- NKILA: ExTRI2 (2 up, 0 down); PMID 29573243, 31639408, 34658787, 33979709, 25759022, 36463340, 33093650, 30144973 and 2 more
- EDNRB (endothelin receptor type B): ExTRI2 (2 up, 0 down); PMID 12522118
- GNS: ExTRI2; PMID 30189394
- MIR574: ExTRI2; PMID 32217689
- ZEB1: ExTRI2, NTNU Curated (12 up, 0 down); PMID 16862183, 23584475, 34419501, 27793799, 29885520, 23185316, 31818638, 30166344
- UPP1: ExTRI2, TRRUST (4 up, 0 down); PMID 20544543, 16397116, 26391545
- EGLN3: ExTRI2 (3 up, 0 down); PMID 28054119, 22948157, 33749901, 33896237
- CMPK1: ExTRI2; PMID 23161002
- FAS: ExTRI2, TRRUST, TFactS, NTNU Curated (57 up, 8 down); PMID 19628709, 9733827, 16784892, 10871852, 16317104, 22669972, 23604035, 11290773 and 46 more
- MIR132: ExTRI2; PMID 30622031
- YWHAG: ExTRI2 (3 up, 0 down); PMID 23851690
- GCLC: ExTRI2, TRRUST (16 up, 5 down); PMID 11233143, 35298964, 16076490, 20159942, 13679058, 15485876, 28993271, 9626582 and 15 more
- TRAF1: ExTRI2, TRRUST, SIGNOR, DoRothEA_A (42 up, 2 down); PMID 11297551, 17018379, 19343319, 9733827, 10823821, 14991743, 17673602, 9733516 and 48 more
- ETV1: ExTRI2; PMID 31966787
- PDPK1: ExTRI2; PMID 23867003
- TLR5: ExTRI2, NTNU Curated; PMID 19303953
- BCL2L2: ExTRI2 (3 up, 0 down); PMID 16924235, 15611130, 36853387
- GFAP: ExTRI2, TRRUST (11 up, 2 down); PMID 16516312, 20471977, 18055541, 24488095, 31138231, 35386692, 16672668, 24905175 and 6 more
- IRF5: ExTRI2; PMID 25227280
- MIR10B: ExTRI2 (2 up, 0 down); PMID 30844757
- PLA2G1B: ExTRI2 (4 up, 0 down); PMID 20399900, 21520062, 14683686, 27852976, 20069553, 22791165
- SOX9 (SRY-box transcription factor 9): ExTRI2, NTNU Curated (8 up, 2 down); PMID 19254740, 23592398, 10652367, 22428055, 23618358, 25870110, 34812023
- COL5A3: ExTRI2; PMID 34687046
- ALX4: ExTRI2; PMID 33304758
- CPNE7: ExTRI2; PMID 34650058
- TNFRSF18: ExTRI2 (4 up, 0 down); PMID 18832697, 24634496, 10798444
- CXCR5: ExTRI2 (4 up, 0 down); PMID 25786345, 30553016, 35273149
- TFPI2: ExTRI2 (2 up, 0 down); PMID 12757776, 21515313
- COL7A1: ExTRI2, TRRUST; PMID 10086338
- MIR489: ExTRI2; PMID 27793842
- EDA: ExTRI2 (2 up, 0 down); PMID 31923415, 33594251
- COMMD3: ExTRI2; PMID 36092163
- SLC7A11: ExTRI2 (5 up, 1 down); PMID 34987700, 37765018, 38056575, 11136724, 36829052, 32194376
- IL32 (interleukin 32): ExTRI2, CytReg (23 up, 0 down); PMID 20889550, 21152864, 21481941, 19386602, 25810549, 18239058, 26151454, 17590175 and 8 more
- TANK: NTNU Curated; PMID 23771139
- DNASE1L2: ExTRI2; PMID 15203207
- NFKBIB: ExTRI2 (3 up, 0 down); PMID 15923614, 16792530, 18250470
- EBI3: ExTRI2, TRRUST, TFactS, CytReg, DoRothEA_A (5 up, 0 down); PMID 9733827, 19556516, 15728491
- MAT2A (methionine adenosyltransferase 2A): ExTRI2, HTRI, TRRUST, DoRothEA_A (10 up, 0 down); PMID 18226221, 14530285, 30926424, 21247894, 26418898, 21406062
- S100A8: ExTRI2 (5 up, 0 down); PMID 28771806, 19670424, 31885098, 33002420, 27786310, 18497950, 35805957, 30041677
- DLL1: ExTRI2; PMID 35750470
- IL22RA1 (interleukin 22 receptor subunit alpha 1): ExTRI2; PMID 21286373
- CXCR2: ExTRI2, TRRUST (10 up, 0 down); PMID 19156404, 18555777, 17533374, 20870895, 29705238, 20519647, 35262949, 34911941 and 2 more
- PLAG1: ExTRI2; PMID 24466341
- TACR1 (tachykinin receptor 1): ExTRI2 (12 up, 0 down); PMID 12594338, 12734344, 15390113, 10688037, 20426532, 20007404
- CAST: ExTRI2 (6 up, 0 down); PMID 22288381, 23773963
- CD248: ExTRI2; PMID 31746054
- NRCAM: ExTRI2; PMID 10828070
- SLC11A2: ExTRI2 (2 up, 0 down); PMID 22666436
- ELK1: ExTRI2 (5 up, 0 down); PMID 15314185, 17724016, 20554912, 18752500, 25004251
- GDF10: ExTRI2; PMID 31381959
- STIM1: ExTRI2 (14 up, 1 down); PMID 25016017, 22110130, 29807219, 23846758, 22682960, 30453283, 28624623, 33713955 and 3 more
- FCGR2B: ExTRI2 (2 up, 0 down); PMID 28960214, 17878340
- SEMA5B: ExTRI2; PMID 35727636
- MYOZ2: ExTRI2; PMID 17341303
- APC: ExTRI2; PMID 26381186, 12574341
- DYNC1H1: ExTRI2; PMID 16973969
- MAGT1: ExTRI2; PMID 31743516, 22275359
- HSH2D: ExTRI2; PMID 16547253
- S100A4: ExTRI2 (4 up, 0 down); PMID 21629247, 26079064, 35805957, 23383075, 9030539
- MIR122: ExTRI2 (3 up, 0 down); PMID 33656264, 23126531, 27477940
- SDC1: ExTRI2, TRRUST (3 up, 1 down); PMID 16132527, 35033585, 35964630, 22064654, 37614234
- KCNJ8: ExTRI2; PMID 19959479
- FSTL1: ExTRI2 (2 up, 0 down); PMID 19109154, 23989979
- HAS2: ExTRI2 (8 up, 0 down); PMID 31932306, 33841016, 35580697, 32416730, 31273816, 11318944, 17307735, 25183006 and 2 more
- ALOX5AP: ExTRI2, TRRUST (6 up, 0 down); PMID 20194722, 15625306, 18945963
- OSM: ExTRI2, CytReg (5 up, 1 down); PMID 25187949, 36829975, 35011361, 36903664, 35723323
- UCHL1: ExTRI2 (10 up, 7 down); PMID 23567262, 25976522, 21210816, 22726800, 33745956, 31811410, 35048805, 28726275 and 2 more
- TRAF6: ExTRI2 (10 up, 1 down); PMID 21998133, 34381441, 23794009, 29758494, 32436333, 22972459, 24967703, 18947405 and 15 more
- DUSP2: ExTRI2 (2 up, 0 down); PMID 29534174, 16497877, 11279141
- QPCT: ExTRI2 (2 up, 0 down); PMID 23183267, 28739588, 31534544
- TP53AIP1: ExTRI2; PMID 20160496
- ATP6AP2: ExTRI2 (4 up, 0 down); PMID 29021196, 23734002
- IGLV2-8: ExTRI2; PMID 20616314
- TGFB2 (transforming growth factor beta 2): ExTRI2 (2 up, 1 down); PMID 31217334, 31608440, 17039268
- ADH1A: ExTRI2; PMID 37806378
- S100A7: ExTRI2; PMID 23499548
- JUNB: ExTRI2, TRRUST (9 up, 0 down); PMID 17018379, 30425986, 15047827, 14641910, 22252121, 11904151, 23921639, 15226448 and 6 more
- BTK: ExTRI2 (7 up, 0 down); PMID 18292289, 19290921, 15501956, 24357726, 26254443, 19606213
- TNFRSF11B (TNF receptor superfamily member 11b): ExTRI2, HTRI (17 up, 3 down); PMID 18226221, 10811631, 34358809, 17171649, 15013432, 19604388, 18000166, 25263088 and 8 more
- STAT1: ExTRI2, TRRUST (6 up, 1 down); PMID 25040843, 15165826, 26834734, 12634403, 19723087, 16317104, 33658823, 15795279
- PIK3R1: ExTRI2; PMID 27830706
- ADAMTS4: ExTRI2 (5 up, 0 down); PMID 23602832, 26438479, 30468453, 28512264
- TLR2: ExTRI2, TRRUST, GEREDB (74 up, 4 down); PMID 12686724, 19779021, 11739511, 11254708, 35189144, 15670752, 18768838, 18664270 and 56 more
- SDC4: ExTRI2, NTNU Curated (9 up, 0 down); PMID 23576453, 21949132, 16319082, 29101181, 10329676, 18544535
- NCAM1: ExTRI2, TRRUST, DoRothEA_A (4 up, 0 down); PMID 19091137, 12694399
- KRT90P: ExTRI2; PMID 28178273
- ATG7: ExTRI2; PMID 30081297
- CXCL11: ExTRI2, CytReg (16 up, 0 down); PMID 26901772, 17202361, 11591697, 17274000, 30744691, 19939453, 20650898, 36935549 and 2 more
- ENAH: ExTRI2 (6 up, 0 down); PMID 36711751, 37024946
- BATF: ExTRI2 (4 up, 0 down); PMID 36982699, 10429136, 15226448, 11279141
- SERPINF1: ExTRI2 (2 up, 0 down); PMID 36555293, 29897812
- AHSG: ExTRI2 (9 up, 1 down); PMID 20482516, 23948064, 36569120, 31246318, 28797566, 29763604
- MSI1: ExTRI2; PMID 33576874
- LGALS1: ExTRI2 (5 up, 0 down); PMID 21689853, 19032754, 31269957
- KCNK18: ExTRI2; PMID 34702947
- IL6R (interleukin 6 receptor): ExTRI2 (3 up, 0 down); PMID 25941940, 25501661, 26330186
- TGFA: ExTRI2 (12 up, 1 down); PMID 29441940, 28166193, 16581947, 26797516, 36343453
- DDR2: ExTRI2; PMID 26772530
- IL18RAP: ExTRI2; PMID 12684057
- MYLK3: ExTRI2 (9 up, 1 down); PMID 31354386, 37815169, 19131801, 25333338, 34251297, 22228679, 18390750, 33759516 and 3 more
- SMYD2: ExTRI2; PMID 29487338
- RING1: ExTRI2; PMID 29050200
- MIR130A: ExTRI2 (7 up, 1 down); PMID 27040383, 25595716, 24885472, 28800130, 20144951
- TRIM47: ExTRI2; PMID 34433666
- LGALS9: ExTRI2 (2 up, 0 down); PMID 34290225, 30139555
- UPK1A: ExTRI2; PMID 35264742
- DDIT4: ExTRI2 (2 up, 0 down); PMID 25359525, 34730176, 26296313, 17039268
- HDAC2: ExTRI2, TFactS (5 up, 0 down); PMID 29254296, 28783139, 37082996, 37026209
- SCARB1: ExTRI2 (3 up, 1 down); PMID 12010990, 19268942, 25064633
- AQP1: ExTRI2 (4 up, 1 down); PMID 35458572, 24028651, 29301341
- ETS1 (ETS proto-oncogene 1, transcription factor): ExTRI2 (5 up, 0 down); PMID 23552426, 37087499, 32612120, 31396656, 32435511
- STK31: ExTRI2; PMID 25190507
- CFTR: ExTRI2, TRRUST, TFactS, DoRothEA_A (9 up, 0 down); PMID 11114294, 11278608, 24901709, 23640294
- COL1A2: ExTRI2, HTRI, TRRUST, DoRothEA_A (4 up, 6 down); PMID 10201951, 14722113, 14603527, 12393755, 29927450, 38059912, 12393033, 17538965 and 1 more
- UBE2H: ExTRI2 (2 up, 0 down); PMID 12773487
- TNFSF14: ExTRI2, TRRUST; PMID 21243522, 28024466
- TBXAS1: ExTRI2 (2 up, 0 down); PMID 24115277
- MMP3: ExTRI2, TRRUST, TFactS, DoRothEA_A (73 up, 7 down); PMID 11376631, 15003528, 19275880, 22529935, 23417988, 24984269, 29274624, 20188714 and 68 more
- MIR4505: ExTRI2; PMID 29115487
- MAFK: ExTRI2; PMID 25059280
- ELOVL7: ExTRI2; PMID 37251958
- FLT3: ExTRI2; PMID 22566605
- CCND1: ExTRI2, HTRI, TRRUST, TFactS, NTNU Curated, DoRothEA_A (62 up, 9 down); PMID 18226221, 10409765, 10464245, 11861406, 15756023, 15856023, 17407600, 18341653 and 68 more
- TAC1 (tachykinin precursor 1): ExTRI2, TFactS (5 up, 7 down); PMID 20100814, 17709376, 18316470, 17409218, 29694505, 18505813, 22906243, 20007404 and 1 more
- POU5F1: ExTRI2 (7 up, 2 down); PMID 32311348, 34739324, 26381429, 23437124, 31871268, 20882529, 23388106, 28339079 and 1 more
- PTTG1: ExTRI2; PMID 24213573
- PTK2 (protein tyrosine kinase 2): ExTRI2 (18 up, 2 down); PMID 20006625, 15157737, 24486402, 27573547, 21269258, 23318455, 22934705, 23533599 and 11 more
- USP9X: ExTRI2 (2 up, 0 down); PMID 35391932, 31216195
- PLD2: ExTRI2 (4 up, 0 down); PMID 33760140, 20188462, 18084005
- PCDHB17P: ExTRI2; PMID 34350110
- ADAM12: ExTRI2 (7 up, 0 down); PMID 20688878, 20176000
- YWHAZ: ExTRI2 (2 up, 0 down); PMID 17409430, 12640121
- CHI3L1: ExTRI2 (2 up, 0 down); PMID 23226395, 18708058
- GRN: ExTRI2 (3 up, 1 down); PMID 29031143, 31454754, 16873554
- KRT14: ExTRI2; PMID 9495317, 9652737, 26566868
- CCL11: ExTRI2, HTRI, TRRUST, CytReg, DoRothEA_A (47 up, 3 down); PMID 11076795, 16604092, 10586089, 14660485, 15972682, 15531761, 16428072, 18714023 and 30 more
- VTCN1: ExTRI2; PMID 32774373
- CD226: ExTRI2; PMID 29202043
- IL2RG: ExTRI2 (3 up, 0 down); PMID 37904191, 15470063
- VASP: ExTRI2 (4 up, 0 down); PMID 32860808, 19690214, 22718247
- IGLL5: ExTRI2; PMID 16709843
- PGLYRP1: ExTRI2 (3 up, 0 down); PMID 18035491, 15839897
- CCL27: ExTRI2 (10 up, 0 down); PMID 16978841, 15598438, 21993219, 16433680, 15577845, 17581202, 16275389, 20883179
- S100B: ExTRI2; PMID 28885620
- CALB1: ExTRI2; PMID 10414954
- HSP90B1: ExTRI2 (4 up, 0 down); PMID 25803899, 23776506, 18273841
- SGK1: ExTRI2, NTNU Curated; PMID 18586672, 25200670, 15695387
- CERS3: ExTRI2; PMID 36546481
- SLC27A4: ExTRI2; PMID 28304381
- COX8A (cytochrome c oxidase subunit 8A): ExTRI2; PMID 20828867
- TH: ExTRI2 (3 up, 0 down); PMID 36692417
- DDX20: ExTRI2; PMID 25083991
- CCR6: ExTRI2; PMID 25201147
- DPP4: ExTRI2; PMID 32956626
- FXYD5: ExTRI2; PMID 31867269, 18263667
- IL20RA: ExTRI2; PMID 36199584
- PANX3: ExTRI2; PMID 24917574
- PRF1: ExTRI2, NTNU Curated; PMID 12133954, 29109175
- TNFRSF11A: ExTRI2 (2 up, 0 down); PMID 21225243, 36462163
- IL36G: ExTRI2 (3 up, 0 down); PMID 36040155, 33491092, 37545106
- WDR35: ExTRI2 (4 up, 0 down); PMID 24466034
- SPP1: ExTRI2 (21 up, 3 down); PMID 21257959, 33279596, 18721209, 28075446, 36675807, 31632276, 17227585, 33047155 and 15 more
- RARG: ExTRI2; PMID 36387933
- CHL1: ExTRI2; PMID 19672967
- GZMB: ExTRI2 (3 up, 0 down); PMID 31676069, 16547254, 12700414, 24752302, 35174079
- MERTK: ExTRI2 (2 up, 0 down); PMID 31758542, 29530050
- INSR: ExTRI2 (2 up, 0 down); PMID 26567220, 29518496, 23141431
- IFNA1: ExTRI2, TRRUST, DoRothEA_A (37 up, 1 down); PMID 8035474, 15331713, 22013119, 23431999, 21040977, 24895433, 28376501, 37090696 and 27 more
- TNFAIP1: ExTRI2; PMID 33159672, 17180352
- PTGES: ExTRI2, TRRUST (22 up, 1 down); PMID 17928629, 12860389, 20546888, 20398340, 32094439, 29440395, 28711625, 23439561 and 11 more
- CLIC4: ExTRI2; PMID 15695400
- CTHRC1 (collagen triple helix repeat containing 1): ExTRI2; PMID 25263696
- ALDH1A2: ExTRI2; PMID 18495959, 29074539
- NOX1: ExTRI2 (15 up, 1 down); PMID 20457132, 23071493, 33757467, 28363602, 18817866, 14978110, 30009828, 23731528 and 4 more
- RGS4: ExTRI2, TRRUST (7 up, 0 down); PMID 18260825, 22545125, 19369446, 19945517
- TRPC6: ExTRI2, NTNU Curated (12 up, 4 down); PMID 23525112, 27960162, 19546355, 28458019, 21220918, 31281825
- NCALD: ExTRI2; PMID 37770991
- ALDH1L2: ExTRI2; PMID 35597868
- PROX1 (prospero homeobox 1): ExTRI2, TRRUST (5 up, 0 down); PMID 19901262, 21166921, 27203545
- ALOX5: ExTRI2, TRRUST (10 up, 1 down); PMID 15517885, 25954132, 20554538, 22355367, 16387690, 23720274, 20187708, 16689995 and 1 more
- PPBP: ExTRI2; PMID 16687566
- ACHE (acetylcholinesterase (Yt blood group)): ExTRI2 (2 up, 0 down); PMID 33163344, 35129858
- G6PD: ExTRI2 (6 up, 0 down); PMID 33041664, 33292264, 8356804
- NEK7: ExTRI2 (3 up, 0 down); PMID 31787755
- PTGFR: ExTRI2, TRRUST (3 up, 0 down); PMID 16855208
- EBP: ExTRI2 (3 up, 0 down); PMID 9212164
- CD74: ExTRI2, HTRI, TRRUST, DoRothEA_A; PMID 8164652, 29476963, 37335371, 23736979
- PTGS1: ExTRI2, TRRUST (7 up, 1 down); PMID 19570036, 22449386, 19864602, 10964107, 9893042, 9680006, 9520467, 12433922 and 1 more
- EPHA4: ExTRI2; PMID 36866759, 25190507
- EOMES: ExTRI2 (5 up, 0 down); PMID 26243725, 28193872, 27324129
- SKP2: ExTRI2, NTNU Curated (3 up, 0 down); PMID 17513606, 17962807, 35218437
- TIRAP: ExTRI2; PMID 35634951
- CXCR6: ExTRI2 (3 up, 0 down); PMID 25345539, 17178924, 31199046
- NEAT1: ExTRI2 (4 up, 0 down); PMID 29788922, 29138341, 30362505
- AKR1B1: ExTRI2, TFactS (8 up, 0 down); PMID 14576180, 18588981, 18325349, 10075698, 15928807, 21355597
- PIM2: ExTRI2 (5 up, 0 down); PMID 35802648, 21475253, 11279141, 32273474, 15342391, 15548703
- MIR145: ExTRI2; PMID 24548410
- TMSB4Y: ExTRI2 (3 up, 0 down); PMID 19500569
- GOLM1: ExTRI2 (4 up, 0 down); PMID 33540642
- TBP: TRRUST; PMID 7706261, 9023117
- SCN11A: ExTRI2; PMID 36232927
- NFKBIE (NFKB inhibitor epsilon): ExTRI2 (3 up, 0 down); PMID 15722553, 16735576, 24798100, 9405619
- TRIM5: ExTRI2; PMID 18345001
- CCDC50: ExTRI2; PMID 33536903
- TLR8: ExTRI2; PMID 25919455, 32278547
- DKK4: ExTRI2; PMID 18508042
- ST3GAL1 (ST3 beta-galactoside alpha-2,3-sialyltransferase 1): ExTRI2; PMID 21165949
- CALCA: ExTRI2 (6 up, 0 down); PMID 21352816, 32276265, 15319367, 17481780, 20141542, 38177990
- SNAI1 (snail family transcriptional repressor 1): ExTRI2, TRRUST, DoRothEA_A (15 up, 2 down); PMID 17665043, 18477483, 19538137, 34352281, 15286702, 23069812, 27793799, 22426696 and 14 more
- GFPT2: ExTRI2 (2 up, 0 down); PMID 30885209
- HBB (hemoglobin subunit beta): ExTRI2; PMID 7852394, 1618911
- HTR1A: ExTRI2, TFactS (2 up, 0 down); PMID 20100814, 12770951, 14651944
- SULT1E1: ExTRI2 (2 up, 0 down); PMID 26259151, 32158360
- PCSK9: ExTRI2 (2 up, 1 down); PMID 31593224, 33760160, 26092101, 25490141, 35930089
- CASP1: ExTRI2 (23 up, 0 down); PMID 25907558, 35293848, 26174535, 37026001, 25815426, 32104285, 9218757, 34997266 and 17 more
- TTF1: ExTRI2 (2 up, 0 down); PMID 29407436, 30186235
- BECN1: ExTRI2, NTNU Curated (14 up, 0 down); PMID 19289499, 19458474, 27632526, 28643395, 28754773, 25669656, 23242206, 30430397 and 6 more
- CXCL10: ExTRI2, TRRUST, TFactS, CytReg, NTNU Curated, DoRothEA_A (170 up, 7 down); PMID 16982926, 20164184, 24701034, 16818736, 19479051, 24257594, 19342664, 16253303 and 142 more
- KYNU: ExTRI2; PMID 27376248
- TRAPPC4: ExTRI2; PMID 24104608
- MIR17HG: ExTRI2; PMID 31409641, 20144951
- IFNL1: ExTRI2, CytReg, NTNU Curated (22 up, 0 down); PMID 17785777, 19570999, 22058416, 36189352, 22013119, 23150165, 16014923, 25473098 and 8 more
- MMP28: ExTRI2 (2 up, 0 down); PMID 31413946, 10903220
- LIN28B (lin-28 RNA binding posttranscriptional regulator B): ExTRI2 (5 up, 0 down); PMID 29707103, 31762817, 28910332, 22129484, 22348059
- ILKAP: ExTRI2 (2 up, 0 down); PMID 29808718
- ISG20: ExTRI2, NTNU Curated; PMID 15064705
- IGFBP3: ExTRI2 (3 up, 1 down); PMID 27766462, 27563882, 31513316
- RHOB: ExTRI2 (2 up, 0 down); PMID 22227305, 22869204, 34557203
- IRF4: ExTRI2, TRRUST, TFactS, DoRothEA_A (9 up, 1 down); PMID 17018379, 25833963, 19064727, 26781452, 19377508, 24704296, 32579940, 16272311 and 9 more
- PFKFB3: ExTRI2; PMID 30785217, 34804360
- SOD2: ExTRI2, TRRUST, GEREDB, NTNU Curated, DoRothEA_A (143 up, 3 down); PMID 11880364, 14515147, 19507253, 15330761, 18779124, 10760955, 17085785, 20061391 and 121 more
- IFNG: ExTRI2, HTRI, TRRUST, CytReg, GEREDB, DoRothEA_A (92 up, 6 down); PMID 9374532, 17407192, 18690006, 21243522, 19732956, 10227974, 12759422, 23195252 and 104 more
- STAR: ExTRI2 (2 up, 0 down); PMID 33130150, 31992765
- GNAI2: ExTRI2; PMID 34322898
- CKLF: ExTRI2 (2 up, 0 down); PMID 34385606
- CHGA: ExTRI2 (2 up, 1 down); PMID 37935328, 37246623
- RPA2: ExTRI2; PMID 28007956
- CTRL: ExTRI2; PMID 12915888
- SERPINB2: ExTRI2 (4 up, 0 down); PMID 36497110, 10469140, 19822660, 29900066
- GAL: ExTRI2; PMID 21352816
- PNCK: ExTRI2; PMID 35535310
- FSD1: ExTRI2 (2 up, 0 down); PMID 25152367
- OAS1: ExTRI2; PMID 24140069
- SIX4: ExTRI2; PMID 33046796
- IFNL3: ExTRI2, CytReg (5 up, 1 down); PMID 17785777, 36189352, 22685015, 24116050, 36448799, 34576716
- KRT35: ExTRI2; PMID 18021261
